Reaction: ATP + sn-1,2-Dioctanoylglycerol <-> ADP + Dioctanoyl phosphatidic acid (SABIO-RK)

Dictyostelium discoideum: diacylglycerol kinase (EC 2.7.1.107), dgkA (P34125). Source: Analysis of a novel diacylglycerol kinase from Dictyostelium discoideum: DGKA (PMID 16042397).
  ATP + sn-1,2-Dioctanoylglycerol => ADP + Dioctanoyl phosphatidic acid; rate law Michaelis-Menten; pH 7.4, 37 °C; concentration(sn-1,2-Dioctanoylglycerol) 0 to 0.00125 M, Vmax 1.667e-06 ± 3.333e-07 mol s^-1 g^-1, concentration(ATP) 0.0001 M, Km(sn-1,2-Dioctanoylglycerol) 0.000336 M, kcat 0.2 s^-1